MNXR165736: anaerobilin synthase

Reaction: 2 reduced [flavodoxin] (MNXM1090175) + 2 S-adenosyl-L-methionine (MNXM1363767) + heme b (MNXM249) = 2 oxidized [flavodoxin] (MNXM1090176) + S-adenosyl-L-homocysteine (MNXM1102167) + 5'-deoxyadenosine (MNXM1103313) + Fe(2+) (MNXM1370983) + anaerobilin (MNXM491492) + L-methionine (MNXM738804)
Not balanced or not checked.
EC numbers: 2.1.1.342 (anaerobilin synthase)

The same reaction in each source database:
- Rhea 15429: heme b + 2 reduced [flavodoxin] + 2 S-adenosyl-L-methionine = anaerobilin + 2 oxidized [flavodoxin] + Fe(2+) + 5'-deoxyadenosine + L-methionine + S-adenosyl-L-homocysteine
